Caption: Regulation of floral coloration and carotenoid metabolic pathway in petals of sweet osmanthus by low and high temperature. The colored carotenoids (including α-carotene, β-carotene, α-cryptoxanthin, β-cryptoxanthin, lutein and zeaxanthin) in the pathway are main components in petals of sweet osmanthus
Paper: Temperature regulation of carotenoid accumulation in the petals of sweet osmanthus via modulating expression of carotenoid biosynthesis and degradation genes. Yiguang Wang, et al. BMC Genomics. 2022;23:418. PMC9166602, F7
Pathway figure: Temperature regulation of carotenoid accumulation in the petals of sweet osmanthus via modulating expression of carotenoid biosynthesis and degradation genes
